3-hydroxy-4-methyl-anthranilate biosynthesis

ModelSEED biochemistry holds 10 reactions in this class.

Broader classes: Secondary Metabolite Biosynthesis

Pathways whose reactions all fall in this class (2):
- 3-hydroxy-4-methyl-anthranilate biosynthesis I (8 reactions)
- 3-hydroxy-4-methyl-anthranilate biosynthesis II (7 reactions)